11-deoxyprostaglandin E1
organism not stated, Comparative Toxicogenomics Database, MeSH C034008

Interactions in context:
- 11-deoxyprostaglandin E1 binds to and results in increased activity of PTGER4 protein (PMID 11595431)
